varoglutamstat
Type: synthetic organic

Targets:
1. glutaminyl-peptide cyclotransferase [QPCT] (inhibitor, binding; pKd 7.8; human; PMID 28446518)
2. glutaminyl-peptide cyclotransferase [QPCT] (inhibitor, inhibition; pKi 7.6; human; PMID 28446518)
3. glutaminyl-peptide cyclotransferase [Qpct] (inhibitor, inhibition; pKi 7.2; mouse; PMID 28446518)
4. glutaminyl-peptide cyclotransferase like [QPCTL] (inhibitor, inhibition; pIC50 6.0; human; PMID 38097557)